Protein: ZEB1 (zinc finger E-box binding homeobox 1)
Species: Homo sapiens
Database: PhosphoSitePlus regulatory sites
Protein type: C2H2-type zinc finger protein; DNA-binding; Motility/polarity/chemotaxis; Transcription, coactivator/corepressor
UniProt: P37275

Modified sites with a known effect (2):
- S585 phosphorylation: GDGNLSPsQPPLKNL | function: protein stabilization | process: DNA repair, induced | PMID 25086746
- K1108 ubiquitylation: QASSLGQkVGESSEQ | function: protein degradation | PMID 35342335
